MNXR161604: Phospholipid: diacylglycerol acyltransferase (14:0/20:5(5Z,8Z,11Z,14Z,17Z)/20:4(5Z,8Z,11Z,14Z))

Reaction: 1,2-Diacyl-sn-glycerol(14:0/20:5(5Z,8Z,11Z,14Z,17Z)) (MNXM1091508) + Phosphatidylethanolamine(16:0/20:4(5Z,8Z,11Z,14Z)) (MNXM1093852) = Triacylglycerol (14:0/20:5(5Z,8Z,11Z,14Z,17Z)/20:4(5Z,8Z,11Z,14Z)) (MNXM1094168) + 1-hexadecanoyl-sn-glycero-3-phosphoethanolamine (MNXM32511)
Not balanced or not checked.
Compounds:
- 1,2-Diacyl-sn-glycerol(14:0/20:5(5Z,8Z,11Z,14Z,17Z)) (MNXM1091508; biggM:12dgr140205n3)
- Phosphatidylethanolamine(16:0/20:4(5Z,8Z,11Z,14Z)) (MNXM1093852; biggM:pe160204n6)
- Triacylglycerol (14:0/20:5(5Z,8Z,11Z,14Z,17Z)/20:4(5Z,8Z,11Z,14Z)) (MNXM1094168; biggM:tag140205n3204n6)
- 1-hexadecanoyl-sn-glycero-3-phosphoethanolamine (MNXM32511; chebi:73004), C21H44NO7P, charge 0, SMILES CCCCCCCCCCCCCCCC(=O)OC[C@@H](O)COP(=O)([O-])OCC[NH3+]

The same reaction in each source database:
- BiGG PLDAGAT_MYRS_EPA_ARA_PE_10_c (Phospholipid: diacylglycerol acyltransferase (14:0/20:5(5Z,8Z,11Z,14Z,17Z)/20:4(5Z,8Z,11Z,14Z))): 1-Acyl-sn-glycero-3-phosphoethanolamine (n-C16:0) + Triacylglycerol (14:0/20:5(5Z,8Z,11Z,14Z,17Z)/20:4(5Z,8Z,11Z,14Z)) = 1,2-Diacyl-sn-glycerol(14:0/20:5(5Z,8Z,11Z,14Z,17Z)) + Phosphatidylethanolamine(16:0/20:4(5Z,8Z,11Z,14Z))
